Left side:
- nonanoate: CHEBI:32361; formula C9H17O2, charge -1; SMILES CCCCCCCCC(=O)[O-]
- ATP [ATP(4−)]: CHEBI:30616; formula C10H12N5O13P3, charge -4; SMILES Nc1ncnc2c1ncn2[C@@H]1O[C@H](COP(=O)([O-])OP(=O)([O-])OP(=O)([O-])[O-])[C@@H](O)[C@H]1O
- CoA [coenzyme A(4−)]: CHEBI:57287; formula C21H32N7O16P3S, charge -4; SMILES CC(C)(COP(=O)([O-])OP(=O)([O-])OC[C@H]1O[C@@H](n2cnc3c(N)ncnc32)[C@H](O)[C@@H]1OP(=O)([O-])[O-])[C@@H](O)C(=O)NCCC(=O)NCCS
Right side:
- nonanoyl-CoA [nonanoyl-CoA(4−)]: CHEBI:76291; formula C30H48N7O17P3S, charge -4; SMILES CCCCCCCCC(=O)SCCNC(=O)CCNC(=O)[C@H](O)C(C)(C)COP(=O)([O-])OP(=O)([O-])OC[C@H]1O[C@@H](n2cnc3c(N)ncnc32)[C@H](O)[C@@H]1OP(=O)([O-])[O-]
- AMP [adenosine 5'-monophosphate(2−)]: CHEBI:456215; formula C10H12N5O7P, charge -2; SMILES Nc1ncnc2c1ncn2[C@@H]1O[C@H](COP(=O)([O-])[O-])[C@@H](O)[C@H]1O
- diphosphate [diphosphate(3−)]: CHEBI:33019; formula HO7P2, charge -3; SMILES O=P([O-])([O-])OP(=O)([O-])O
Reaction SMILES (left to right): CCCCCCCCC(=O)[O-].NC1=NC=NC2=C1N=CN2[C@@H]1O[C@H](COP(=O)([O-])OP(=O)([O-])OP(=O)([O-])[O-])[C@@H](O)[C@H]1O.CC(C)(COP(=O)([O-])OP(=O)([O-])OC[C@H]1O[C@@H](N2C=NC3=C2N=CN=C3N)[C@H](O)[C@@H]1OP(=O)([O-])[O-])[C@@H](O)C(=O)NCCC(=O)NCCS>>CCCCCCCCC(=O)SCCNC(=O)CCNC(=O)[C@H](O)C(C)(C)COP(=O)([O-])OP(=O)([O-])OC[C@H]1O[C@@H](N2C=NC3=C2N=CN=C3N)[C@H](O)[C@@H]1OP(=O)([O-])[O-].NC1=NC=NC2=C1N=CN2[C@@H]1O[C@H](COP(=O)([O-])[O-])[C@@H](O)[C@H]1O.O=P([O-])([O-])OP(=O)([O-])O
Status: approved, chemically balanced.

Enzymes curated in Swiss-Prot (2 proteins, 2 organisms):
- Arabidopsis thaliana (Mouse-ear cress): 4CLL9, 4-coumarate--CoA ligase-like 9 (Q84P23; physiological direction left-to-right; experimental; PMID:18267944)
- Caenorhabditis elegans: acs-7, Acyl-CoA synthetase 7 (Q17577; experimental; PMID:29863473)

Literature: PMID:18267944, PMID:29863473

These participants make up RHEA:54952: nonanoate + ATP + CoA = nonanoyl-CoA + AMP + diphosphate
Gene Ontology function: GO:0031956 medium-chain fatty acid-CoA ligase activity
Comment: Multi-step reaction: RHEA:66264 and RHEA:66268
Specific form of: a medium-chain fatty acid + ATP + CoA = a medium-chain fatty acyl-CoA + AMP + diphosphate (RHEA:48340)
